Amphetamine
organism not stated, Comparative Toxicogenomics Database, MeSH D000661

Amphetamine results in increased activity of protein:
- DRD2 (PMID 11224544)

Amphetamine results in increased expression of protein:
- PTN (PMID 20192945)

Interactions in context:
- Amphetamine binds to and results in increased activity of ADRA2A protein (PMID 14999075)

Effects on cell and tissue processes:
- Amphetamine results in decreased inhibitory postsynaptic potential, in Neurons (PMID 11224544)
